SO2282 regulon
Shewanella sp MR-4, RegPrecise 3

Biological process: Metabolite transport
Regulator family: GntR/MocR
Regulator locus tag: Shewmr4_1753
Regulog: SO2282 - Shewanellaceae
Regulator type: Transcription factor
Size: 3 genes in 3 operons
Method: comparative genomics reconstruction; positions are relative to the first gene's start codon

Regulated operons:
Operon SO2282
  Sites: AATTGTACG-(0)-CATACAATA at -81 (score 8.1); TATTGTCAT-(1)-GGTACAATT at -7 (score 8.1)
  SO2282 (Shewmr4_1753): Transcriptional regulator, GntR family
Operon PF07690
  Site: AATTGTTAC-(0)-CCTACAATT at -75 (score 7.2)
  PF07690 (Shewmr4_1751): Drug resistance transporter, Bcr/CflA subfamily
Operon PF01810
  Sites: AATTGTACC-(1)-ATGACAATA at -103 (score 8.1); TATTGTATG-(0)-CGTACAATT at -28 (score 8.1)
  PF01810 (Shewmr4_1754): Transporter, LysE family
